# Plasma membrane calcium-transporting ATPase 2 (gene ATP2B2, UniProt Q01814, HMDBP01226, locus 3p25.3); also called PMCA2, Plasma membrane calcium ATPase isoform 2, Plasma membrane calcium pump isoform 2

Organism: Homo sapiens
EC: 7.2.2.10
Location: Cell membrane; Multi-pass membrane protein
General function: Involved in ATP binding
Specific function: This magnesium-dependent enzyme catalyzes the hydrolysis of ATP coupled with the transport of calcium out of the cell.
Domains: Hydrolase (PF00702), E1-E2_ATPase (PF00122), ATP_Ca_trans_C (PF12424), Cation_ATPase_C (PF00689), Cation_ATPase_N (PF00690)

## Pathways
Calcium signaling pathway (map04020); Pancreatic secretion (map04972); Salivary secretion (map04970)

## Associated metabolites
Calcium; Magnesium; Adenosine triphosphate; ADP; Phosphate; Water

## Gene Ontology
Biological process: locomotory behavior; neuromuscular process controlling balance; neuron differentiation; sensory perception of sound; ATP biosynthetic process; serotonin metabolic process; lactation; locomotion; blood coagulation; auditory receptor cell stereocilium organization; cerebellar granule cell differentiation; cerebellar Purkinje cell differentiation; cGMP metabolic process; cochlea development; cytosolic calcium ion homeostasis; detection of mechanical stimulus involved in sensory perception of sound; neural retina development; organelle organization; otolith mineralization; positive regulation of calcium ion transport; regulation of cell size; regulation of synaptic plasticity; synapse organization
Cellular component: integral to membrane; cytoplasm; endoplasmic reticulum; plasma membrane; membrane raft; dendrite; neuronal cell body; apical plasma membrane; cilium
Component: cell part; membrane
Function: binding; catalytic activity; hydrolase activity; nucleoside binding; purine nucleoside binding; adenyl nucleotide binding; adenyl ribonucleotide binding; atp binding; transporter activity; hydrolase activity, acting on acid anhydrides; transmembrane transporter activity; substrate-specific transmembrane transporter activity; ion transmembrane transporter activity; cation transmembrane transporter activity; inorganic cation transmembrane transporter activity; atpase activity, coupled to transmembrane movement of ions; atpase activity, coupled to transmembrane movement of ions, phosphorylative mechanism; hydrolase activity, acting on acid anhydrides, catalyzing transmembrane movement of substances; di-, tri-valent inorganic cation transmembrane transporter activity; calcium ion transmembrane transporter activity; calcium-transporting atpase activity
Molecular function: metal ion binding; ATP binding; calcium ion binding; calmodulin binding; calcium-transporting ATPase activity; calcium-dependent ATPase activity; PDZ domain binding
Process: metabolic process; nitrogen compound metabolic process; cellular nitrogen compound metabolic process; nucleobase, nucleoside, nucleotide and nucleic acid metabolic process; nucleobase, nucleoside and nucleotide metabolic process; nucleoside phosphate metabolic process; nucleotide metabolic process; purine nucleotide metabolic process; purine nucleotide biosynthetic process; purine nucleoside triphosphate biosynthetic process; purine ribonucleoside triphosphate biosynthetic process; establishment of localization; transport; ion transport; cation transport; atp biosynthetic process; di-, tri-valent inorganic cation transport; divalent metal ion transport; calcium ion transport

## References
PMID 18669648, PMID 19413330, PMID 8245032, PMID 7989379, PMID 1427863, PMID 8428366, PMID 1313367